MNXR133462: pantoate--beta-alanine ligase (AMP-forming)

Reaction: diphosphate (MNXM11) + Pantoyl-5-aminovaleric acid (MNXM168826) + AMP (MNXM728294) = ATP (MNXM3) + (R)-pantoate (MNXM593) + 5-aminopentanoate (MNXM792)
Not balanced or not checked.
Compounds:
- diphosphate (MNXM11; chebi:33019), HO7P2, charge -3, SMILES [H]OP(=O)([O-])OP(=O)([O-])[O-]
- Pantoyl-5-aminovaleric acid (MNXM168826; sabiorkM:22853)
- AMP (MNXM728294; chebi:456215), C10H12N5O7P, charge -2, SMILES NC1=NC=NC2=C1N=CN2[C@@H]1O[C@H](COP(=O)([O-])[O-])[C@@H](O)[C@H]1O
- ATP (MNXM3; chebi:30616), C10H12N5O13P3, charge -4, SMILES NC1=NC=NC2=C1N=CN2[C@@H]1O[C@H](COP(=O)([O-])OP(=O)([O-])OP(=O)([O-])[O-])[C@@H](O)[C@H]1O
- (R)-pantoate (MNXM593; chebi:15980), C6H11O4, charge -1, SMILES CC(C)(CO)[C@@H](O)C(=O)[O-]
- 5-aminopentanoate (MNXM792; chebi:356010), C5H11NO2, charge 0, SMILES [NH3+]CCCCC(=O)[O-]
EC numbers: 6.3.2.1 (pantoate--beta-alanine ligase (AMP-forming))

The same reaction in each source database:
- SABIO-RK 7772: ATP + 5-Aminopentanoate + (R)-Pantoate = Diphosphate + AMP + Pantoyl-5-aminovaleric acid
